Protein complexes predicted from mass spectrometry experiments, hu.MAP 3.0, confidence level 4 of 6 (1 is the highest)
Organism: Homo sapiens

Complex 09691.1: SCAMP3, LTN1, LMNB1, SLC7A5, SLC35F6, SLC39A7, YIPF5, SFXN1, TECR
Complex 09692.1: GSE1, ZMYM4, PHF21A, ZSCAN5A, RCOR3, RCOR1
Complex 09693.1: TNFSF14, TNNT3, MYL11, DNAJA3
Complex 09694.1: KPNA5, RNMT, KPNA6, RNGTT, KPNA1, SREK1IP1, NUP50
Complex 09695.1: CES2, IMPDH2, ANKRD9, SNX13
Complex 09696.1: FDPS, FIGNL1, PDSS2
Complex 09697.1: KCNA6, KCNA3, KCNA5, VAT1, DOLK
Complex 09698.1: CTDSPL2, PDIK1L, STK35
Complex 09699.1: DYRK1A, C10orf71, FAM53C, DYRK1B
Complex 09700.1: RBFOX3, SLC2A5, SACK1F
Complex 09701.1: TMEM255A, LDLRAD3, ARRDC3, WWP1, TMEM51
Complex 09702.1: ORC5, ORC2, ALKBH4, ORC3, LRWD1
Complex 09703.1: SELENOF, IGF1R, PON2, TCTN3, ST8SIA4
Complex 09704.1: NXPH2, PCDH1, CTHRC1
Complex 09705.1: GALR3, PEA15, RASA2
Complex 09706.1: MKRN3, PABPC1L, MKRN2, PAIP1
Complex 09707.1: WIZ, THOP1, MIER2, CDYL2, XAGE3, XAGE2, ZNF462, EHMT2, ADNP, ZNF644, EHMT1, Q9UEU5
Complex 09708.1: AZIN1, OAZ2, OAZ1, FOXA1, AZIN2
Complex 09709.1: STRN, PPFIA3, MAP4K4, FECH, PPP2R1A, PPP2R1B, CCNG1, PPP4C, PPP2CB, PPP2CA, IGBP1, PPP2R2B, FOXC1, STRN3, PPFIA1, PPP2R5C, SERTAD2, PPP2R5D, SLMAP, PPP2R5A, PPP2R5B, CCDC6, PPP2R5E, SGO2, SGO1, IER5L, STRIP1, IER5, KNDC1, FILIP1, ANKLE2, PGCKA1, MINK1, PPP4R1, CTTNBP2, PABIR1, FOXC2, SIKE1, IER2, PDCD10, PRR14, RAB11FIP5, CDCA4, C1orf21, STRN4, SERTAD4, FGFR1OP2, TBCCD1, STK26, CTTNBP2NL, STRIP2, TRAF3IP3, PPP2R2C, MOB4, PPME1, PPP2R3B, STK24
Complex 09710.1: NUP98, SEC13, NUP107, NUP160, NUP188, NUP43, NUP37, NUP210, NUP133, AHCTF1, SEH1L, AAAS, SPAST
Complex 09711.1: EEF2, TRAF7, SLC25A48
Complex 09712.1: GPD2, C1GALT1C1, SLC39A8, TAOK2
Complex 09713.1: MTERF4, MND1, MTIF3, PSMC3IP
Complex 09714.1: EPHA3, LRATD2, RIPK3
Complex 09715.1: CEBPB, DDIT3, CEBPA, RTL6
Complex 09716.1: POLA1, PRIM1, PRIM2, POLA2, PRMT2IP, NLGN4Y, PRR12
Complex 09717.1: LETM2, DYNC2I1, DYNLT2B
Complex 09718.1: TNNT1, TNNI3, TNNI2, TNNC1, C22orf39
Complex 09719.1: EEF2, FBXO31, FBXW9, FBXL16, KDM2B, FBXL8, FBXL18, FBXL15, FBXO9, KDM2A
Complex 09720.1: MRPL12, MTFMT, MTFR1L
Complex 09721.1: MFAP5, NEO1
Complex 09722.1: WTAP, ZC3H13, VIRMA, CBLL1, CBLL2
Complex 09723.1: LMX1B, FAM107A, LMO1, LHX1, LHX2, ISL1, LMO4, SSBP2, LDB1, LMO3, LHX4, ISL2, SSBP4, SSBP3, IDI2, LHX9, LHX3, LHX6
Complex 09724.1: DVL2, Q9GZY0
Complex 09725.1: PYCR3, AURKB
Complex 09726.1: ZNF3, PRKCI, PRKCZ, LLGL1, PTPN21, LLGL2, PARD3, BEGAIN, PARD6G, PARD6B, PARD6A, RGL1
Complex 09727.1: DOC2A, DOC2B, TTC21B, RPH3A
Complex 09728.1: RBP1, ARID5B, GON4L, HDIP1, MIER3, MIER1, H2BC26, BAHD1, CDYL
Complex 09729.1: AMPD2, TC2N, GPBP1L1
Complex 09730.1: PFKM, IRAK1, HK2, NUBP2
